Bivalirudin Mechanism of Action Action Pathway (PW124113)

Organism: Homo sapiens
Category: Drug Action

Description:
Bivalirudin is a synthetic peptide thrombin inhibitor that binds reversibly to the catalytic site and anion-binding exosite inhibiting the cleavage of fibrinogen into fibrin. Bivalirudin is used to treat heparin-induced thrombocytopenia as well as to prevent thrombosis. It is used in patients that are undergoing percutaneous coronary intervention or who have a risk in acute coronary syndromes caused by unstable angina or non-ST segment elevation. Thrombin is an important proteinase as it cleaves fibrinogen into fibrin monomers which help form the thrombus that forms the clot at the site of vascular injury. Because bivalirudin inhibits thrombin, clotting cannot form which is ideal for heart surgeries and some heart conditions. Bivalirudin should be monitored as it inhibits clotting so other injuries won't clot and it also can cause blood stagnation. Monitoring changes in hematocrit and blood pressure is extremely important when taking this drug. It is normally administered intravenously so that it is delivered to the site of action right away and can be controlled more easily.

Proteins:
Coagulation factor XIII A chain (F13A1, P00488); Coagulation factor XIII B chain (F13B, P05160); Coagulation factor VIII (F8, P00451); Coagulation factor IX (F9, P00740); Coagulation factor X (F10, P00742); Tissue factor (F3, P13726); Coagulation factor V (F5, P12259); Prothrombin (F2, P00734); Fibrinogen alpha chain (FGA, P02671); Fibrinogen beta chain (FGB, P02675); Fibrinogen gamma chain (FGG, P02679)

Compounds and other labels in the diagram:
Activation; Calcium

References:
PMID 18520712, PMID 12173205, PMID 30513232, PMID 18449412